One subsystem of OptFlux repository model iFF708, a genome-scale metabolic model of an organism that the file does not name: 34 reactions.

- ADP + ATP -> phosphate + P1,P4-bis(5'-adenosyl) tetraphosphate in the cytosol. ATP adenylyltransferase, no gene assigned.
- GTP + GDP -> P1,P4-bis(5'-guanosyl) tetraphosphate + phosphate in the cytosol. 5',5'''-P-1,P-4-tetraphosphate phosphorylase, no gene assigned.
- GTP + ADP -> phosphate + P1,P4-bis(5'-adenosyl) tetraphosphate in the cytosol. 5',5'''-P-1,P-4-tetraphosphate phosphorylase, no gene assigned.
- AMP -> IMP + NH3 in the cytosol. AMP deaminase, no gene assigned.
- 5-formamido-1-(5-phospho-D-ribosyl)imidazole-4-carboxamide <-> IMP in the cytosol. IMP cyclohydrolase, no gene assigned.
- L-aspartate + GTP + IMP -> N6-(1,2-dicarboxyethyl)-AMP + GDP + phosphate in the cytosol. Adenylosuccinate synthetase, no gene assigned.
- N6-(1,2-dicarboxyethyl)-AMP <-> fumarate + AMP in the cytosol. Adenylosuccinate lyase, no gene assigned.
- (2S)-2-[5-amino-1-(5-phospho-beta-D-ribosyl)imidazole-4-carboxamido]succinic acid <-> fumarate + 5-amino-1-(5-phospho-D-ribosyl)imidazole-4-carboxamide in the cytosol. Adenylosuccinate lyase, no gene assigned.
- 5-amino-1-(5-phospho-D-ribosyl)imidazole-4-carboxamide + 10-formyltetrahydrofolate <-> 5-formamido-1-(5-phospho-D-ribosyl)imidazole-4-carboxamide + tetrahydrofolate in the cytosol. Phosphoribosylaminoimidazolecarboxamide formyltransferase, no gene assigned.
- 5-formamido-1-(5-phospho-D-ribosyl)imidazole-4-carboxamide <-> IMP in the cytosol. IMP cyclohydrolase, no gene assigned.
- IMP + NAD(+) -> xanthosine 5'-phosphate + NADH in the cytosol. Probable inosine-5'-monophosphate dehydrogenase IMD4, no gene assigned.
- xanthosine 5'-phosphate + L-glutamine + ATP -> GMP + diphosphate + L-glutamate + AMP in the cytosol. GMP synthase [glutamine-hydrolyzing], no gene assigned.
- GMP + dATP <-> GDP + dADP in the cytosol. Guanylate kinase, no gene assigned.
- GMP + ATP <-> GDP + ADP in the cytosol. Guanylate kinase, no gene assigned.
- IMP + NAD(+) -> xanthosine 5'-phosphate + NADH in the cytosol. Probable inosine-5'-monophosphate dehydrogenase IMD3, no gene assigned.
- IMP + NAD(+) -> xanthosine 5'-phosphate + NADH in the cytosol. Putative inosine-5'-monophosphate dehydrogenase IMD1, no gene assigned.
- IMP + NAD(+) -> xanthosine 5'-phosphate + NADH in the cytosol. Inosine-5'-monophosphate dehydrogenase IMD2, no gene assigned.
- IMP + NAD(+) -> xanthosine 5'-phosphate + NADH in the cytosol. Putative inosine-5'-monophosphate dehydrogenase-like protein, no gene assigned.
- 5-amino-1-(5-phospho-D-ribosyl)imidazole-4-carboxamide + 10-formyltetrahydrofolate <-> 5-formamido-1-(5-phospho-D-ribosyl)imidazole-4-carboxamide + tetrahydrofolate in the cytosol. Phosphoribosylaminoimidazolecarboxamide formyltransferase, no gene assigned.
- ATP + dGMP <-> ADP + dGDP in the cytosol. Guanylate kinase, no gene assigned.
- 5-phospho-alpha-D-ribose 1-diphosphate + L-glutamine -> diphosphate + L-glutamate + 5-phospho-D-ribosylamine in the cytosol. Amidophosphoribosyltransferase, no gene assigned.
- ATP + 5-phospho-D-ribosylamine + glycine <-> ADP + N(1)-(5-phospho-D-ribosyl)glycinamide + phosphate in the cytosol. Phosphoribosylamine--glycine ligase, no gene assigned.
- N(1)-(5-phospho-D-ribosyl)glycinamide + 10-formyltetrahydrofolate -> N(2)-formyl-N(1)-(5-phospho-D-ribosyl)glycinamide + tetrahydrofolate in the cytosol. Phosphoribosylglycinamide formyltransferase, no gene assigned.
- L-glutamine + ATP + N(2)-formyl-N(1)-(5-phospho-D-ribosyl)glycinamide -> ADP + L-glutamate + phosphate + 2-formamido-N(1)-(5-phospho-D-ribosyl)acetamidine in the cytosol. Phosphoribosylformylglycinamidine synthase, no gene assigned.
- ATP + 2-formamido-N(1)-(5-phospho-D-ribosyl)acetamidine -> ADP + phosphate + 5-amino-1-(5-phospho-D-ribosyl)imidazole in the cytosol. Phosphoribosylformylglycinamidine cyclo-ligase, no gene assigned.
- 1-(5-phospho-D-ribosyl)-5-amino-4-imidazolecarboxylate <-> 5-amino-1-(5-phospho-D-ribosyl)imidazole + CO2 in the cytosol. Phosphoribosylaminoimidazole carboxylase, no gene assigned.
- L-aspartate + ATP + 1-(5-phospho-D-ribosyl)-5-amino-4-imidazolecarboxylate <-> ADP + phosphate + (2S)-2-[5-amino-1-(5-phospho-beta-D-ribosyl)imidazole-4-carboxamido]succinic acid in the cytosol. Phosphoribosylaminoimidazole-succinocarboxamide synthase, no gene assigned.
- ATP -> 3',5'-cyclic AMP + diphosphate in the cytosol. Adenylate cyclase, no gene assigned.
- 3',5'-cyclic AMP -> AMP in the cytosol. 3',5'-cyclic-nucleotide phosphodiesterase 1 (EC 3.1.4.17, 3.1.4.53), no gene assigned.
- 3',5'-cyclic AMP -> AMP in the cytosol. 3',5'-cyclic-nucleotide phosphodiesterase 2, no gene assigned.
- 3',5'-cyclic IMP -> IMP in the cytosol. 3',5'-cyclic-nucleotide phosphodiesterase 2, no gene assigned.
- 3',5'-cyclic GMP -> GMP in the cytosol. 3',5'-cyclic-nucleotide phosphodiesterase 2, no gene assigned.
- 3',5'-cyclic dAMP -> dAMP in the cytosol. 3',5'-cyclic-nucleotide phosphodiesterase 2, no gene assigned.
- 3',5'-cyclic CMP -> CMP in the cytosol. 3',5'-cyclic-nucleotide phosphodiesterase 2, no gene assigned.

Subsystem: Purine metabolism